MNXR198484: L-Isoleucine oxidase

Reaction: 3-methyl-2-oxopentanoate (MNXM1363844) + NH4(+) (MNXM729302) + H2O2 (MNXM732620) = L-isoleucine (MNXM728337) + O2 (MNXM735438) + H2O (WATER)
Mass and charge balanced.
EC numbers: 1.4.3.2 (L-amino-acid oxidase)

The same reaction in each source database:
- BiGG ILEOX (L-Isoleucine oxidase): (S)-3-Methyl-2-oxopentanoate + Hydrogen peroxide + Ammonium = H2O H2O + L-Isoleucine + O2 O2
- SABIO-RK 2170: H2O + L-Isoleucine + O2 = NH3 + H2O2 + 3-Methyl-2-oxopentanoate
